Glycerophospholipid metabolism in Treponema denticola (strain ATCC 35405 / DSM 14222 / CIP 103919 / JCM 8153 / KCTC 15104)

Class: Membrane lipid metabolism

Member: Glycerol-3-phosphate dehydrogenase [NAD(P)+], gene gpsA (TDE_2090), UniProt P61748, EC 1.1.1.94
  dihydroxyacetone phosphate + NADH + H(+) => sn-glycerol 3-phosphate + NAD(+) [RHEA:11092]
  dihydroxyacetone phosphate + NADPH + H(+) => sn-glycerol 3-phosphate + NADP(+) [RHEA:11096]
  Location: Cytoplasm
  Function: Catalyzes the reduction of the glycolytic intermediate dihydroxyacetone phosphate (DHAP) to sn-glycerol 3-phosphate (G3P), the key precursor for phospholipid synthesis.
  Evidence for the pathway: by sequence model
